a dimethylarsenite-[arsenite methyltransferase] (cpd48725) in ModelSEED biochemistry

formula C11H22AsN3O6R6S3, charge 2; SMILES *N[C@@H](CS[As](C)C)C(=O)O*.*[NH2+][C@@H](CS)C(=O)O*.*[NH2+][C@@H](CS)C(=O)O*

MetaCyc Dimethylarsenite-Arsenite-Methyltranferase

Formed in:
- S-Adenosyl-L-methionine + Red-Thioredoxin + a methylarsenite-[arsenite methyltransferase] <=> S-Adenosyl-homocysteine + Ox-Thioredoxin + a dimethylarsenite-[arsenite methyltransferase] (rxn57498)
Consumed in:
- H2O + H+ + a dimethylarsenite-[arsenite methyltransferase] <=> DMAIII + an [arsenite methyltransferase] (rxn57777)
- S-Adenosyl-L-methionine + Red-Thioredoxin + a dimethylarsenite-[arsenite methyltransferase] <=> S-Adenosyl-homocysteine + Ox-Thioredoxin + trimethylarsine + an [arsenite methyltransferase] (rxn58063)